8-Ethyl-12-methylbacteriochlorophyllide d
KEGG compound C21431

Properties:
- Formula: C33H34MgN4O4
- Exact mass: 574.2430
- Mol weight: 574.95

Reactions:
- 8-Ethyl-12-methyl-3-vinylbacteriochlorophyllide d + H2O <=> 8-Ethyl-12-methylbacteriochlorophyllide d (R11510, EC 4.2.1.169)

Pathways:
- Porphyrin metabolism (map00860)

Cross-references:
- PubChem: 329728054
- ChEBI: 176951
